Rab26 (MGI:MGI:2443284)
GO-CAM causal activity model. Organism: Mus musculus.

Annotated activities:
- Rab26 has protein binding; input Rims1 [PMID 12578829]